glucose and glucose-1-phosphate degradation

Organism: Homo sapiens
Source: HumanCyc (Pathway Commons 12) GLUCOSE1PMETAB-PWY

Steps, following the curated links (steps without a link are placed after those that make their inputs):

(1) alpha-D-glucose 1-phosphate + H2O → D-glucose + phosphate
Inputs: alpha-D-glucose 1-phosphate + H2O
Outputs: D-glucose + phosphate
Compartment: cytosol
EC 3.1.3.10
Leads to: step 2

(2) beta-D-glucose + an ubiquinone → D-glucono-1,5-lactone + an ubiquinol
Inputs: beta-D-glucose + UQ
Outputs: D-glucono-1,5-lactone + UQH2
Compartment: cytosol
EC 1.1.5.2
Where:
  UQ = ubiquinones
  UQH2 = ubiquinol
Leads to: step 3

(3) D-glucono-1,5-lactone + H2O → D-gluconate + H+
Inputs: H2O + D-glucono-1,5-lactone
Outputs: D-gluconate + H+
Compartment: cytosol
EC 3.1.1.17

(4) alpha-D-glucose 1-phosphate ↔ alpha-D-glucose 6-phosphate
Inputs: alpha-D-glucose 1-phosphate
Outputs: alpha-D-glucose 6-phosphate
Reversible.
Compartment: cytosol
Enzyme or catalyst: PGM 1 (PGM1) [cytoplasm]; activated by Mg2+ | PGM-RP (PGM5) [plasma membrane] | PGM 2 (PGM2); activated by Mg2+ | phosphoglucomutase | phosphoglucomutase 1 (fragment) (HS10556-MONOMER) [cytoplasm] (EC 5.4.2.2)
PMID: 2533352
Leads to: step 5

(5) alpha-D-glucose 6-phosphate ↔ beta-D-glucose 6-phosphate
Inputs: alpha-D-glucose 6-phosphate
Outputs: beta-D-glucose 6-phosphate
Reversible.
Compartment: cytosol
EC 5.1.3.15

(6) beta-D-glucose + ATP → beta-D-glucose 6-phosphate + ADP + H+
Inputs: ATP + beta-D-glucose
Outputs: ADP + H+ + beta-D-glucose 6-phosphate
Compartment: cytosol
Enzyme or catalyst: HK IV (GCK) | hexokinase (HS15971-MONOMER) | Putative hexokinase HKDC1 (EC 2.7.1.2)

Members (8): GCK, HKDC1, HS10556-MONOMER, HS15971-MONOMER, PGM1, PGM2, PGM5, phosphoglucomutase